AKT2: innate immunity interactions
Curated in InnateDB. Organism: Homo sapiens.

- GRK5 physically associates with AKT2 (physical association). pull down, epithelial cell, breast adenocarcinoma cell line, PMID 22952844